alkyl hydroperoxide reductase subunit F (ahpF, PA0140)

Organism: Pseudomonas aeruginosa PAO1
Location: Cytoplasmic Membrane
General function: response to stimulus, cell redox homeostasis, oxidation-reduction process, response to reactive oxygen species
Specific function: protein disulfide oxidoreductase activity, oxidoreductase activity, flavin adenine dinucleotide binding, electron carrier activity, alkyl hydroperoxide reductase activity, oxidoreductase activity, acting on NAD(P)H, NAD binding

Reactions:
an organic hydroperoxide + NADH + H+ => an alcohol + NAD+ + H2O
an organic hydroperoxide + NADH + H + => an alcohol + NAD + + H 2O

Gene Ontology:
Function: protein disulfide oxidoreductase activity; oxidoreductase activity; flavin adenine dinucleotide binding; electron carrier activity; alkyl hydroperoxide reductase activity; oxidoreductase activity, acting on NAD(P)H; NAD binding
Process: response to stimulus; cell redox homeostasis; oxidation-reduction process; response to reactive oxygen species